MNXR137176: Ubiquinone biosynthesis methyltransferase COQ5, mitochondrial

Reaction: S-adenosyl-L-homocysteine (MNXM1102167) + H(+) (MNXM1) + 2-methoxy-5-methyl-6-all-trans-nonaprenyl-1,4-benzoquinone (MNXM9870) = S-adenosyl-L-methionine (MNXM1363767) + 2-methoxy-6-all-trans-nonaprenyl-1,4-benzoquinone (MNXM9872)
Mass and charge balanced.

The same reaction in each source database:
- ModelSEED rxn12879 (Ubiquinone biosynthesis methyltransferase COQ5, mitochondrial; COQ5; Ubiquinone biosynthesis methyltransferase COQ5): S-Adenosyl-L-methionine + 2-nonaprenyl-6-methoxy-1,4-benzoquinone = S-Adenosyl-homocysteine + H+ + 2-nonaprenyl-3-methyl-6-methoxy-1,4-benzoquinone
